Glycerophospholipid biosynthetic pathway (part 2 of 2)
Organism: Homo sapiens. WikiPathways WP2533.
Classified as: glycerophospholipid metabolic pathway; phosphoinositide metabolic pathway; phosphatidylcholine metabolic pathway

- Schlame M et al. (1997) Cardiolipin synthase from yeast. Biochim Biophys Acta. PMID 9370334
- Thompson DH et al. (2004) Preparation of plasmenylcholine lipids and plasmenyl-type liposome dispersions. Methods Enzymol. PMID 15172163
- Tijburg LB et al. (1992) Ethanolamine-phosphate cytidylyltransferase. Methods Enzymol. PMID 1323040
- Talmud PJ (2001) Genetic determinants of plasma triglycerides: impact of rare and common mutations. Curr Atheroscler Rep. PMID 11286640
- Das AK et al. (2006) Facile syntheses of acyl dihydroxyacetone phosphates and lysophosphatidic acids having different acyl groups. J Lipid Res. PMID 16717392
- Lacal JC (2001) Choline kinase: a novel target for antitumor drugs. IDrugs. PMID 16015482
- D'Angelo G et al. (2008) The multiple roles of PtdIns(4)P -- not just the precursor of PtdIns(4,5)P2. J Cell Sci. PMID 18525025
- Henneberry AL et al. (1999) Cloning and expression of a human choline/ethanolaminephosphotransferase: synthesis of phosphatidylcholine and phosphatidylethanolamine. Biochem J. PMID 10191259
- Heilmeyer LM Jr et al. (2003) Mammalian phosphatidylinositol 4-kinases. IUBMB Life. PMID 12749687
- Nakanishi K et al. (1994) Plasmenylethanolamine in human intestinal mucosa detected by an improved method for analysis of phospholipid. Biochem Mol Biol Int. PMID 7951064
- Carman GM (1997) Phosphatidate phosphatases and diacylglycerol pyrophosphate phosphatases in Saccharomyces cerevisiae and Escherichia coli. Biochim Biophys Acta. PMID 9370315
- Hosaka K et al. (1977) Diacylglycerol acyltransferase from rat liver microsomes. Separation and acyl-donor specificity. Eur J Biochem. PMID 880944
- Kent C (1995) Eukaryotic phospholipid biosynthesis. Annu Rev Biochem. PMID 7574485
- Roberti R et al. (1992) Reversibility of the reactions catalyzed by cholinephosphotransferase and ethanolaminephosphotransferase solubilized from rat-brain microsomes. Biochim Biophys Acta. PMID 1333282
- Dircks LK et al. (1997) Mammalian mitochondrial glycerol-3-phosphate acyltransferase. Biochim Biophys Acta. PMID 9370312
- Lee TC et al. (1991) Biosynthesis of choline plasmalogens in neonatal rat myocytes. Arch Biochem Biophys. PMID 1897971
- Leonardi R et al. (2009) Elimination of the CDP-ethanolamine pathway disrupts hepatic lipid homeostasis. J Biol Chem. PMID 19666474
- Schümperli M et al. (2007) Chemical and enzymatic routes to dihydroxyacetone phosphate. Appl Microbiol Biotechnol. PMID 17318530
- Kay JG et al. (2013) Phosphatidylserine-mediated cellular signaling. Adv Exp Med Biol. PMID 23775696
- Hjelmstad RH et al. (1990) The sn-1,2-diacylglycerol cholinephosphotransferase of Saccharomyces cerevisiae. Nucleotide sequence, transcriptional mapping, and gene product analysis of the CPT1 gene. J Biol Chem. PMID 2153142
- Thompson DH et al. (2003) Structural characterization of plasmenylcholine photooxidation products. Photochem Photobiol. PMID 14626658
- Brown A et al. (1992) Alkyldihydroxyacetonephosphate synthase. Methods Enzymol. PMID 1495418
- Rüstow B et al. (1985) Diacylglycerol synthesized in vitro from sn-glycerol 3-phosphate and the endogenous diacylglycerol are different substrate pools for the biosynthesis of phosphatidylcholine in rat lung microsomes. Biochim Biophys Acta. PMID 4005284
- Hartvigsen K et al. (2006) 1 -O-alkyl-2-(omega-oxo)acyl-sn-glycerols from shark oil and human milk fat are potential precursors of PAF mimics and GHB. Lipids. PMID 17069352
- Ford DA et al. (1989) Plasmenylethanolamine is the major storage depot for arachidonic acid in rabbit vascular smooth muscle and is rapidly hydrolyzed after angiotensin II stimulation. Proc Natl Acad Sci U S A. PMID 2498871
- Tufano MA et al. (1993) Outer-membrane porins from gram-negative bacteria stimulate platelet-activating-factor biosynthesis by cultured human endothelial cells. Eur J Biochem. PMID 8391435
- Blank ML et al. (1993) Evidence for biosynthesis of plasmenylcholine from plasmenylethanolamine in HL-60 cells. Biochim Biophys Acta. PMID 8382961
- Snyder F et al. (1992) 1-alkyl-2-acetyl-sn-glycero-3-phosphate phosphatase. Methods Enzymol. PMID 1323036
- Grimm MO et al. (2011) Plasmalogen synthesis is regulated via alkyl-dihydroxyacetonephosphate-synthase by amyloid precursor protein processing and is affected in Alzheimer's disease. J Neurochem. PMID 21214572
- Houtkooper RH et al. (2008) Cardiolipin, the heart of mitochondrial metabolism. Cell Mol Life Sci. PMID 18425414
- Nagan N et al. (2001) Plasmalogens: biosynthesis and functions. Prog Lipid Res. PMID 11275267
- Sinha Roy S et al. (2008) Breast cancer is associated with an increase in the activity and expression of cholinephosphotransferase in rats. Life Sci. PMID 18854196
- Kulikov VI et al. (1998) The bioregulatory role of platelet-activating factor in intracellular processes and cell-cell interactions. Biochemistry (Mosc). PMID 9526094
- Antonsson B (1997) Phosphatidylinositol synthase from mammalian tissues. Biochim Biophys Acta. PMID 9370331
- Longmuir KJ et al. (1980) Changes in CTP:phosphatidate cytidylyltransferase activity during rabbit lung development. Biochim Biophys Acta. PMID 6113006
- Murakami M et al. (2013) Emerging roles of secreted phospholipase A(2) enzymes: an update. Biochimie. PMID 23022039
- Messner MC et al. (2006) Selective plasmenylcholine oxidation by hypochlorous acid: formation of lysophosphatidylcholine chlorohydrins. Chem Phys Lipids. PMID 16859663
- van den Bosch H et al. (1990) Structural and enzymological properties of cellular phospholipases A2. Biochem Soc Trans. PMID 2083674
- Jones AR et al. (1996) Metabolism of glycerol 3-phosphate by mature boar spermatozoa. J Reprod Fertil. PMID 8699417
- Rosonina E et al. (2005) From transcription to mRNA: PAF provides a new path. Mol Cell. PMID 16246718
- Coleman R et al. (1977) Phospholipid synthesis in isolated fat cells. Studies of microsomal diacylglycerol cholinephosphotransferase and diacylglycerol ethanolaminephosphotransferase activities. J Biol Chem. PMID 192727
- Bewley GC et al. (1990) Molecular structure, developmental regulation, and evolution of the gene encoding glycerol-3-phosphate dehydrogenase isozymes in Drosophila melanogaster. Prog Clin Biol Res. PMID 2118266
- Graham TR et al. (2011) Coordination of Golgi functions by phosphatidylinositol 4-kinases. Trends Cell Biol. PMID 21282087
- Honda Z et al. (2002) Platelet-activating factor receptor. J Biochem. PMID 12038971
- Ishidate K et al. (1993) CDPcholine:1,2-diacylglycerol cholinephosphotransferase from rat liver microsomes. I. Solubilization and characterization of the partially purified enzyme and the possible existence of an endogenous inhibitor. Lipids. PMID 8382767
- Pascual F et al. (2013) Phosphatidate phosphatase, a key regulator of lipid homeostasis. Biochim Biophys Acta. PMID 22910056
- Rock CO et al. (1974) Biosynthesis of 1-alkyl-sn-glycero-3-phosphate via adenosine triphosphate:1-alkyl-sn-glycerol phosphotransferase. J Biol Chem. PMID 4369816
- Arthur G et al. (1986) The catabolism of plasmenylcholine in the guinea pig heart. Biochem J. PMID 3753461
- Goñi FM et al. (1999) Structure and functional properties of diacylglycerols in membranes. Prog Lipid Res. PMID 10396601
- Tzagournis M (1978) Triglycerides in clinical medicine. A review. Am J Clin Nutr. PMID 677084
- Zimmerman GA et al. (1996) Platelet-activating factor (PAF): signalling and adhesion in cell-cell interactions. Adv Exp Med Biol. PMID 9131163
- Zhao Y et al. (2013) Lysophosphatidic acid (LPA) and its receptors: role in airway inflammation and remodeling. Biochim Biophys Acta. PMID 22809994
- Han XL et al. (1990) Plasmenylcholine and phosphatidylcholine membrane bilayers possess distinct conformational motifs. Biochemistry. PMID 2364071
- Hoch FL (1992) Cardiolipins and biomembrane function. Biochim Biophys Acta. PMID 1550861
- Piantadosi C et al. (1971) Synthesis and characterization of 1-O-alkyldihydroxyacetone phosphates and derivatives. Biochemistry. PMID 5580660
- Yost CC et al. (2010) The platelet activating factor (PAF) signaling cascade in systemic inflammatory responses. Biochimie. PMID 20167241
- Stremmel W et al. (2012) Mucosal protection by phosphatidylcholine. Dig Dis. PMID 23295697
- Pagès C et al. (2001) Lysophosphatidic acid synthesis and release. Prostaglandins Other Lipid Mediat. PMID 11324699
- Hullin-Matsuda F et al. (2007) De novo biosynthesis of the late endosome lipid, bis(monoacylglycero)phosphate. J Lipid Res. PMID 17558022
- MacDonald PM et al. (1980) Partial purification and properties of mammalian phosphatidylglycerophosphatase. Biochim Biophys Acta. PMID 6251897
- Vance DE (2013) Physiological roles of phosphatidylethanolamine N-methyltransferase. Biochim Biophys Acta. PMID 22877991
- Zhang Y et al. (2009) Phosphatidic acid signaling regulation of Ras superfamily of small guanosine triphosphatases. Biochim Biophys Acta. PMID 19540930
- Holmsen H et al. (1992) Glycerophospholipid metabolism: back to the future. Thromb Res. PMID 1329260
- Tijburg LB et al. (1989) Regulation of the biosynthesis of triacylglycerol, phosphatidylcholine and phosphatidylethanolamine in the liver. Biochim Biophys Acta. PMID 2663077
- Mráček T et al. (2013) The function and the role of the mitochondrial glycerol-3-phosphate dehydrogenase in mammalian tissues. Biochim Biophys Acta. PMID 23220394
- Clement JM et al. (1999) CTP:phosphocholine cytidylyltransferase: insights into regulatory mechanisms and novel functions. Biochem Biophys Res Commun. PMID 10208837
- Berdichevets IN et al. (2010) Lysophosphatidic acid is a lipid mediator with wide range of biological activities. Biosynthetic pathways and mechanism of action. Biochemistry (Mosc). PMID 21077828
- Vance JE (2003) Molecular and cell biology of phosphatidylserine and phosphatidylethanolamine metabolism. Prog Nucleic Acid Res Mol Biol. PMID 14604010
- El-Bassiouni EA et al. (1975) Metabolism of alkyldihydroxyacetone phosphate in rat brain. Biochim Biophys Acta. PMID 236033
- Nojima S (1991) Platelet-activating factor (PAF): an introduction. Lipids. PMID 1819750
- Brown AJ et al. (1985) Alkyldihydroxyacetonephosphate synthase mechanism: 18O studies of fatty acid release from acyldihydroxyacetone phosphate. Biochemistry. PMID 4092051
- Glaser KB et al. (1993) Phospholipase A2 enzymes: regulation and inhibition. Trends Pharmacol Sci. PMID 8488570
- Francescangeli E et al. (1989) The de novo biosynthesis of platelet-activating factor in rat brain. Biochem Biophys Res Commun. PMID 2543404
- Saulnier-Blache JS (2004) [Lysophosphatidic acid: a "bioactive" phospholipid]. Med Sci (Paris). PMID 15361348
- Ofman R et al. (1999) Identification and characterization of the mouse cDNA encoding acyl-CoA:dihydroxyacetone phosphate acyltransferase. Biochim Biophys Acta. PMID 10395968
- Rooney SA (1984) Lung surfactant. Environ Health Perspect. PMID 6145585
- Li Z et al. (2008) Phosphatidylcholine and choline homeostasis. J Lipid Res. PMID 18204095
- Divecha N (2010) Lipid kinases: charging PtdIns(4,5)P2 synthesis. Curr Biol. PMID 20178759
- Vance DE et al. (2007) Hepatic phosphatidylethanolamine N-methyltransferase, unexpected roles in animal biochemistry and physiology. J Biol Chem. PMID 17881348
- Nieto ML et al. (1988) Modulation of acetyl-CoA:1-alkyl-2-lyso-sn-glycero-3-phosphocholine (lyso-PAF) acetyltransferase in human polymorphonuclears. The role of cyclic AMP-dependent and phospholipid sensitive, calcium-dependent protein kinases. J Biol Chem. PMID 2832400
- van Heusden GP et al. (1978) The influence of exogenous and of membrane-bound phosphatidate concentration on the activity of CTP: phosphatidate cytidylyltransferase and phosphatidate phosphohydrolase. Eur J Biochem. PMID 205412
- McMaster CR et al. (1997) CDP-choline:1,2-diacylglycerol cholinephosphotransferase. Biochim Biophys Acta. PMID 9370321
- Hsuan JJ et al. (1998) Phosphoinositide 4- and 5-kinases and the cellular roles of phosphatidylinositol 4,5-bisphosphate. Adv Cancer Res. PMID 9561269
- Czech MP (2000) PIP2 and PIP3: complex roles at the cell surface. Cell. PMID 10761925
- Sinha RK et al. (2007) Type II phosphatidylinositol 4-kinase(s) in cell signaling cascades. Indian J Biochem Biophys. PMID 18341203
- Shin JJ et al. (2011) Putting the pH into phosphatidic acid signaling. BMC Biol. PMID 22136116
- Zhang L et al. (2012) Phosphatidylinositol 4, 5 bisphosphate and the actin cytoskeleton. Subcell Biochem. PMID 22374091
- Zammit VA et al. (2008) Diacylglycerol acyltransferases: Potential roles as pharmacological targets. Pharmacol Ther. PMID 18508126
- Qiu Q et al. (2009) Glycerol-3-phosphate acyltransferase 4 gene is involved in mouse spermatogenesis. Acta Biochim Biophys Sin (Shanghai). PMID 19657568
- de Vet EC et al. (1999) Ether lipid biosynthesis: alkyl-dihydroxyacetonephosphate synthase protein deficiency leads to reduced dihydroxyacetonephosphate acyltransferase activities. J Lipid Res. PMID 10553003
- Vance DE et al. (1998) Why has phosphatidylethanolamine N-methyltransferase survived in evolution? Biochem Soc Trans. PMID 9765874
- Debeer LJ et al. (1981) Glycerol-3-phosphate content and triacylglycerol synthesis in isolated hepatocytes from fed and starved rats. FEBS Lett. PMID 7215553
- Nikawa J et al. (1997) Phosphatidylinositol synthase from yeast. Biochim Biophys Acta. PMID 9370330
- Klingenberg M (2009) Cardiolipin and mitochondrial carriers. Biochim Biophys Acta. PMID 19539604
- Bobenchik AM et al. (2011) Phosphoethanolamine methyltransferases in phosphocholine biosynthesis: functions and potential for antiparasite therapy. FEMS Microbiol Rev. PMID 21303393
- Shin J et al. (2003) Direct synthesis of plasmenylcholine from allyl-substituted glycerols. J Org Chem. PMID 12919045
- Claypool SM et al. (2012) The complexity of cardiolipin in health and disease. Trends Biochem Sci. PMID 22014644
- Wright MM et al. (2002) PC and PE synthesis: mixed micellar analysis of the cholinephosphotransferase and ethanolaminephosphotransferase activities of human choline/ethanolamine phosphotransferase 1 (CEPT1). Lipids. PMID 12216837
- Turkish A et al. (2007) Regulation of triglyceride metabolism. I. Eukaryotic neutral lipid synthesis: "Many ways to skin ACAT or a DGAT". Am J Physiol Gastrointest Liver Physiol. PMID 17095752
- Ramanadham S et al. (1993) Mass spectrometric identification and quantitation of arachidonate-containing phospholipids in pancreatic islets: prominence of plasmenylethanolamine molecular species. Biochemistry. PMID 8499439
- Clark JD et al. (1995) Cytosolic phospholipase A2. J Lipid Mediat Cell Signal. PMID 8777586
- Carrasco S et al. (2007) Diacylglycerol, when simplicity becomes complex. Trends Biochem Sci. PMID 17157506
- Claypool SM (2009) Cardiolipin, a critical determinant of mitochondrial carrier protein assembly and function. Biochim Biophys Acta. PMID 19422785
- De Matteis MA et al. (2013) Phosphatidylinositol-4-phosphate: The Golgi and beyond. Bioessays. PMID 23712958
- Kume K et al. (1997) cDNA cloning and expression of murine 1-acyl-sn-glycerol-3-phosphate acyltransferase. Biochem Biophys Res Commun. PMID 9299423
- Kooijman EE et al. (2009) Biophysics and function of phosphatidic acid: a molecular perspective. Biochim Biophys Acta. PMID 19362164
- Chicco AJ et al. (2007) Role of cardiolipin alterations in mitochondrial dysfunction and disease. Am J Physiol Cell Physiol. PMID 16899548
- Lake BD (1987) Histochemical demonstration of cytosolic alpha-glycerophosphate dehydrogenase (EC 1.1.1.8) and mitochondrial alpha-glycerophosphate dehydrogenase (EC 1.1.99.5). J Neurol Sci. PMID 3440872
- Waugh MG (2012) Phosphatidylinositol 4-kinases, phosphatidylinositol 4-phosphate and cancer. Cancer Lett. PMID 22750097
- Ansell GB et al. (1971) Studies on the CDP-ethanolamine-1,2-diglyceride ethanolaminephosphotransferase of rat brain. J Neurochem. PMID 5581578
- Arthur G et al. (1991) Synthesis of phosphatidylethanolamine and ethanolamine plasmalogen by the CDP-ethanolamine and decarboxylase pathways in rat heart, kidney and liver. Biochem J. PMID 1989575
- Tie A et al. (2007) Alternative splicing of CTP:phosphoethanolamine cytidylyltransferase produces two isoforms that differ in catalytic properties. J Lipid Res. PMID 17646670
- Hajra AK et al. (1996) Lipid biosynthesis in peroxisomes. Ann N Y Acad Sci. PMID 8993541
- Large WA et al. (2009) Role of phosphoinositol 4,5-bisphosphate and diacylglycerol in regulating native TRPC channel proteins in vascular smooth muscle. Cell Calcium. PMID 19324408
- Schug ZT et al. (2009) Cardiolipin acts as a mitochondrial signalling platform to launch apoptosis. Biochim Biophys Acta. PMID 19450542
- Gonzalvez F et al. (2007) Cardiolipin: setting the beat of apoptosis. Apoptosis. PMID 17294083
- Wykle RL et al. (1979) Biosynthesis of plasmalogens by the microsomal fraction of fischer R-3259 sarcoma. Influence of specific 2-acyl chains on the desaturation of 1-alkyl-2-acyl-sn-glycero-3-phosphoethanolamine. Biochemistry. PMID 476064
- Polokoff MA et al. (1980) Solubilization, partial purification and characterization of rat liver microsomal diacylglycerol acyltransferase. Biochim Biophys Acta. PMID 7378426
- Reue K et al. (2008) Thematic Review Series: Glycerolipids. Multiple roles for lipins/phosphatidate phosphatase enzymes in lipid metabolism. J Lipid Res. PMID 18791037
- Snyder F (1994) Metabolic processing of PAF. Clin Rev Allergy. PMID 7743460
- Ridgway ND (2013) The role of phosphatidylcholine and choline metabolites to cell proliferation and survival. Crit Rev Biochem Mol Biol. PMID 23350810
- Xu YF et al. (1994) Plasmenylcholine (1-O-alk-1'-enyl-2-acyl-sn-glycero-3-phosphocholine) biosynthesis in guinea-pig heart and liver: cholinephosphotransferase is a bifunctional enzyme for the synthesis of phosphatidylcholine and plasmenylcholine. Biochem J. PMID 8037660
- Ohtsuka J et al. (2006) Crystallization and preliminary X-ray analysis of CTP:phosphoethanolamine cytidylyltransferase (ECT) from Saccharomyces cerevisiae. Acta Crystallogr Sect F Struct Biol Cryst Commun. PMID 17012796
- Lykidis A et al. (2001) Overexpression of a mammalian ethanolamine-specific kinase accelerates the CDP-ethanolamine pathway. J Biol Chem. PMID 11044454
- Haagsman HP et al. (1981) Regulation of triacylglycerol synthesis in the liver: a decrease in diacylglycerol acyltransferase activity after treatment of isolated rat hepatocytes with glucagon. Biochim Biophys Acta. PMID 6263342
- Farese RV Jr et al. (2000) Triglyceride synthesis: insights from the cloning of diacylglycerol acyltransferase. Curr Opin Lipidol. PMID 10882337
- Brindley DN et al. (2009) Phosphatidate degradation: phosphatidate phosphatases (lipins) and lipid phosphate phosphatases. Biochim Biophys Acta. PMID 19250975
- Kwiatkowska K (2010) One lipid, multiple functions: how various pools of PI(4,5)P(2) are created in the plasma membrane. Cell Mol Life Sci. PMID 20559679
- Snyder F (1997) CDP-choline:alkylacetylglycerol cholinephosphotransferase catalyzes the final step in the de novo synthesis of platelet-activating factor. Biochim Biophys Acta. PMID 9370322
- Coleman RA (1992) Diacylglycerol acyltransferase and monoacylglycerol acyltransferase from liver and intestine. Methods Enzymol. PMID 1495442
- Paltauf F (1978) Isolation of soluble proteins capable of stimulating aerobic plasmalogen biosynthesis. Eur J Biochem. PMID 639820
- Heacock AM et al. (1997) CDP-diacylglycerol synthase from mammalian tissues. Biochim Biophys Acta. PMID 9370329
- Ward KB et al. (1990) Comparative anatomy of phospholipase A2 structures. Adv Exp Med Biol. PMID 2096696
- Thomas JR et al. (1990) Structure, biosynthesis, and function of glycosylphosphatidylinositols. Biochemistry. PMID 2143679
- Kumaran D et al. (2006) Crystal structure of phosphatidylglycerophosphatase (PGPase), a putative membrane-bound lipid phosphatase, reveals a novel binuclear metal binding site and two "proton wires". Proteins. PMID 16838328
- Hirasawa K et al. (1985) Phosphatidylinositol turnover in receptor mechanism and signal transduction. Annu Rev Pharmacol Toxicol. PMID 2988417
- Koltai M et al. (1991) Platelet activating factor (PAF). A review of its effects, antagonists and possible future clinical implications (Part I). Drugs. PMID 1718687
- Cornell RB (1992) Cholinephosphotransferase from mammalian sources. Methods Enzymol. PMID 1323041
- Waku K et al. (1985) Metabolism of 1-O-alkyl-2-acyl-sn-glycero-3-phosphocholine: a precursor of platelet-activating factor in macrophages. Adv Prostaglandin Thromboxane Leukot Res. PMID 2936199
- Gehrmann T et al. (1998) Phosphatidylinositol 4-kinases. Eur J Biochem. PMID 9654085
- Singh H et al. (1993) Exclusive localization in peroxisomes of dihydroxyacetone phosphate acyltransferase and alkyl-dihydroxyacetone phosphate synthase in rat liver. J Lipid Res. PMID 8468530
- Nakagawa Y et al. (1989) The metabolism of glycerophospholipid and its regulation in monocytes and macrophages. Prog Lipid Res. PMID 2694177
- Spencer DA (1992) An update on PAF. Clin Exp Allergy. PMID 1628249
- Janardhan S et al. (2006) Choline kinase: an important target for cancer. Curr Med Chem. PMID 16719778
- Rauchová H et al. (1984) Inhibition of the glycerol 3-phosphate oxidation by free fatty acids. Int J Biochem. PMID 6705975
- Schlame M et al. (1997) Cardiolipin synthase from mammalian mitochondria. Biochim Biophys Acta. PMID 9370335
- Jiang F et al. (1998) Purification and characterization of phosphatidylglycerolphosphate synthase from Schizosaccharomyces pombe. J Biol Chem. PMID 9468529
- Meyers RE et al. (1998) Phosphatidylinositol 4-kinases. Assays and product analysis. Methods Mol Biol. PMID 10427554
- Schlegel RA et al. (2007) P.S. to PS (phosphatidylserine)--pertinent proteins in apoptotic cell clearance. Sci STKE. PMID 17940275
- Suh BC et al. (2005) Regulation of ion channels by phosphatidylinositol 4,5-bisphosphate. Curr Opin Neurobiol. PMID 15922587
- Garcia C et al. (1993) Biosynthesis of platelet-activating factor (PAF) induced by chemotactic peptide is modulated at the lyso-PAF:acetyl-CoA acetyltransferase level by calcium transient and phosphatidic acid. J Biol Chem. PMID 8440692
- Giudici ML et al. (2004) Phosphatidylinositol phosphate kinases. J Endocrinol Invest. PMID 15481814
- Vance JE (2008) Phosphatidylserine and phosphatidylethanolamine in mammalian cells: two metabolically related aminophospholipids. J Lipid Res. PMID 18204094
- Fariss MW et al. (2005) Role of mitochondria in toxic oxidative stress. Mol Interv. PMID 15821158
- Hajra AK et al. (1992) Acyl/alkyldihydroxyacetone phosphate reductase from guinea pig liver peroxisomes. Methods Enzymol. PMID 1495422
- Patil VA et al. (2013) Cardiolipin-mediated cellular signaling. Adv Exp Med Biol. PMID 23775697
- Henneberry AL et al. (2000) Cloning, genomic organization, and characterization of a human cholinephosphotransferase. J Biol Chem. PMID 10893425
- Blank ML et al. (1988) Stimulation of the de novo pathway for the biosynthesis of platelet-activating factor (PAF) via cytidylyltransferase activation in cells with minimal endogenous PAF production. J Biol Chem. PMID 2833508
- Gibbons GF et al. (2000) Mobilisation of triacylglycerol stores. Biochim Biophys Acta. PMID 10601694
- Cole LK et al. (2012) Phosphatidylcholine biosynthesis and lipoprotein metabolism. Biochim Biophys Acta. PMID 21979151
- Vance JE et al. (2013) Formation and function of phosphatidylserine and phosphatidylethanolamine in mammalian cells. Biochim Biophys Acta. PMID 22960354
- Lamers JM et al. (1992) Occurrence and functions of the phosphatidylinositol cycle in the myocardium. Mol Cell Biochem. PMID 1362247
- Huang CL (2007) Complex roles of PIP2 in the regulation of ion channels and transporters. Am J Physiol Renal Physiol. PMID 17928411
- Mott GE et al. (1979) Plasmenylethanolamine: growth factor for cholesterol-reducing Eubacterium. J Bacteriol. PMID 479108
- Nikawa J et al. (1982) Yeast mutant defective in synthesis of phosphatidylinositol. Isolation and characterization of a CDPdiacylglycerol--inositol 3-phosphatidyltransferase Km mutant. Eur J Biochem. PMID 6288375
- van den Bout I et al. (2009) PIP5K-driven PtdIns(4,5)P2 synthesis: regulation and cellular functions. J Cell Sci. PMID 19889969
- Schlame M et al. (2009) The role of cardiolipin in the structural organization of mitochondrial membranes. Biochim Biophys Acta. PMID 19413994
- Balla T (1998) Phosphatidylinositol 4-kinases. Biochim Biophys Acta. PMID 9838049
- Edwards YH et al. (1983) The isozymes of membrane-associated enzymes: acetylcholinesterase, succinate dehydrogenase, and glycerol-3-phosphate dehydrogenase. Isozymes Curr Top Biol Med Res. PMID 6354980
- Alarcon DA et al. (2012) Structure of glycerol-3-phosphate dehydrogenase (GPD1) from Saccharomyces cerevisiae at 2.45 Å resolution. Acta Crystallogr Sect F Struct Biol Cryst Commun. PMID 23143232
- Lucken-Ardjomande Hasler S (2012) Cholesterol, cardiolipin, and mitochondria permeabilisation. Anticancer Agents Med Chem. PMID 21554199
- Secades JJ et al. (1995) CDP-choline: pharmacological and clinical review. Methods Find Exp Clin Pharmacol. PMID 8709678
- Gupta CM et al. (1977) Glycerophospholipid synthesis: improved general method and new analogs containing photoactivable groups. Proc Natl Acad Sci U S A. PMID 270675
- Shenker BJ et al. (2011) PIP3 regulation as promising targeted therapy of mast-cell-mediated diseases. Curr Pharm Des. PMID 22103853
- Siegel A et al. (1996) Activities of enzymes in platelet activating factor biosynthetic pathways in the gerbil model of cerebral ischemia. Biochem Cell Biol. PMID 8883840
- Horibata Y et al. (2007) Identification and characterization of human ethanolaminephosphotransferase1. J Lipid Res. PMID 17132865
- Scherer M et al. (2011) Metabolism, function and mass spectrometric analysis of bis(monoacylglycero)phosphate and cardiolipin. Chem Phys Lipids. PMID 21704024
- Ishidate K et al. (1992) CDP-choline: 1,2-diacylglycerol cholinephosphotransferase from rat liver microsomes. II. Photoaffinity labeling by radioactive CDP-choline analogs. Biochim Biophys Acta. PMID 1311951
- Verheij HM et al. (1981) Structure and function of phospholipase A2. Rev Physiol Biochem Pharmacol. PMID 7031820
- Ueda H et al. (2013) Lysophosphatidic acid: chemical signature of neuropathic pain. Biochim Biophys Acta. PMID 22960381
- Clayton EL et al. (2013) Phosphatidylinositol 4-kinases and PI4P metabolism in the nervous system: roles in psychiatric and neurological diseases. Mol Neurobiol. PMID 23054682
- Downes CP et al. (1990) Inositol lipids and phosphates. Curr Opin Cell Biol. PMID 2163656
- Mancini A et al. (1993) Factors affecting the stability of detergent-solubilized cholinephosphotransferase and ethanolaminephosphotransferase. Membr Biochem. PMID 8389973
- Lapetina EG et al. (1989) The relationship between phospholipases A2 and C in signal transduction. Ann N Y Acad Sci. PMID 2505652
- Sugimoto H et al. (2008) Transcriptional regulation of phosphatidylcholine biosynthesis. Prog Lipid Res. PMID 18295604
- Kannan L et al. (2003) Aging and acyl-CoA binding protein alter mitochondrial glycerol-3-phosphate acyltransferase activity. Biochim Biophys Acta. PMID 12573444
- Mackenzie CG et al. (1976) Metabolism of glycerol monoethers in cultured liver cells and implications for monoglyceride pathways. J Lipid Res. PMID 993673
- Haagsman HP et al. (1982) Regulation of triacylglycerol synthesis in the liver. Modulation of diacylglycerol acyltransferase activity in vitro. J Biol Chem. PMID 7107629
- Fagone P et al. (2013) Phosphatidylcholine and the CDP-choline cycle. Biochim Biophys Acta. PMID 23010477
- Ishii S et al. (2000) Platelet-activating factor (PAF) receptor and genetically engineered PAF receptor mutant mice. Prog Lipid Res. PMID 10729607
- Paradies G et al. (2010) Oxidative stress, mitochondrial bioenergetics, and cardiolipin in aging. Free Radic Biol Med. PMID 20176101
- Carman GM et al. (1992) CDPdiacylglycerol synthase from yeast. Methods Enzymol. PMID 1323038
- Wu G et al. (2010) Choline kinase and its function. Biochem Cell Biol. PMID 20651826
- Moolenaar WH (1995) Lysophosphatidic acid, a multifunctional phospholipid messenger. J Biol Chem. PMID 7768880
- Snyder F (1992) Alkylglycerol phosphotransferase. Methods Enzymol. PMID 1323034
- Yamashita S et al. (1981) Glycerolipid acyltransferases from rat liver: 1-acylglycerophosphate acyltransferase, 1-acylglycerophosphorylcholine acyltransferase, and diacylglycerol acyltransferase. Methods Enzymol. PMID 6268930
- Koltai M et al. (1991) PAF. A review of its effects, antagonists and possible future clinical implications (Part II). Drugs. PMID 1717219
- Axelrod J (1995) Phospholipase A2 and G proteins. Trends Neurosci. PMID 7537411
- Kashiwada M et al. (2007) PIP3 pathway in regulatory T cells and autoimmunity. Immunol Res. PMID 17917066
- Takenawa T et al. (1999) Regulation of phosphatidylinositol 4,5-bisphosphate levels and its roles in cytoskeletal re-organization and malignant transformation. Chem Phys Lipids. PMID 10358924
- Tsuboi K et al. (2013) Biosynthetic pathways of bioactive N-acylethanolamines in brain. CNS Neurol Disord Drug Targets. PMID 23394527
- Rüdiger M et al. (1998) Plasmalogens effectively reduce the surface tension of surfactant-like phospholipid mixtures. Am J Physiol. PMID 9458812
- Salamon RS et al. (2013) Phosphatidylinositol-3,4,5-trisphosphate: Tool of choice for class I PI 3-kinases. Bioessays. PMID 23765576
- Yamashita S et al. (1997) Choline kinase from yeast. Biochim Biophys Acta. PMID 9370317
- Roberti R et al. (1975) Enzymic synthesis of 1-alkyl-2-acyl-sn-glycero-3-phosphorylethanolamine through ethanolaminephosphotransferase activity in the neuronal and glial cells of rabbit in vitro. Lipids. PMID 1128165
- Bleijerveld OB et al. (2004) Control of the CDPethanolamine pathway in mammalian cells: effect of CTP:phosphoethanolamine cytidylyltransferase overexpression and the amount of intracellular diacylglycerol. Biochem J. PMID 14759225
- Favrelière S et al. (1998) Chronic dietary n-3 polyunsaturated fatty acids deficiency affects the fatty acid composition of plasmenylethanolamine and phosphatidylethanolamine differently in rat frontal cortex, striatum, and cerebellum. Lipids. PMID 9590628
- McGee TP et al. (1994) Functional redundancy of CDP-ethanolamine and CDP-choline pathway enzymes in phospholipid biosynthesis: ethanolamine-dependent effects on steady-state membrane phospholipid composition in Saccharomyces cerevisiae. J Bacteriol. PMID 7961445
- Hajra AK (1997) Dihydroxyacetone phosphate acyltransferase. Biochim Biophys Acta. PMID 9370313
- Das AK et al. (1984) Estimation of acyldihydroxyacetone phosphate and lysophosphatidate in animal tissues. Biochim Biophys Acta. PMID 6388643
- Jackowski S et al. (2005) CTP: Phosphocholine cytidylyltransferase: paving the way from gene to membrane. J Biol Chem. PMID 15536089
- Hartz CS et al. (2006) Phosphatidylethanolamine N-methyltransferase and regulation of homocysteine. Nutr Rev. PMID 17063928
- Ishidate K (1997) Choline/ethanolamine kinase from mammalian tissues. Biochim Biophys Acta. PMID 9370318
- Maurice A et al. (1993) Phosphatidylethanolamine: ceramide-ethanolaminephosphotransferase activity in synaptic plasma membrane vesicles. Influence of some cations and phospholipid environment on transferase activity. Further proof of its location. Int J Biochem. PMID 8405660
- Quest AF et al. (1997) DAG second messengers: molecular switches and growth control. Adv Exp Med Biol. PMID 9547571
- Agranoff BW et al. (1971) The acyl dihydroxyacetone phosphate pathway for glycerolipid biosynthesis in mouse liver and Ehrlich ascites tumor cells. Proc Natl Acad Sci U S A. PMID 5277094
- Nakagawa T et al. (2012) Membrane topology of murine glycerol-3-phosphate acyltransferase 2. Biochem Biophys Res Commun. PMID 22285183
- Pagès C et al. (2001) Lysophosphatidic acid synthesis and release(1). Prostaglandins. PMID 11324699
- Sims SM et al. (2013) Lysophosphatidic acid: a potential mediator of osteoblast-osteoclast signaling in bone. Biochim Biophys Acta. PMID 22892679
- de Vet EC et al. (1998) Alkyl-dihydroxyacetonephosphate synthase. Fate in peroxisome biogenesis disorders and identification of the point mutation underlying a single enzyme deficiency. J Biol Chem. PMID 9553082
- Sukumaran S et al. (2009) Functional characterization of the human 1-acylglycerol-3-phosphate-O-acyltransferase isoform 10/glycerol-3-phosphate acyltransferase isoform 3. J Mol Endocrinol. PMID 19318427